PTPRB
Organism: Homo sapiens
Source: Phosphatome, subfamily

Members (5):
PTPRB, PTPRH, PTPRJ, PTPRO, PTPRQ